Organism: Homo sapiens
Source: PhosphoSitePlus regulatory sites

Modified sites with a known effect (1):
- S278 phosphorylation: SPDIDNYsEEEEESF | function: activity, induced; molecular association, regulation | protein binding: TXN (disrupted) | note: increases binding to HIV Nef protein | PMID 14633983

Protein: PACS1 (phosphofurin acidic cluster sorting protein 1)
Protein type: Adaptor/scaffold
UniProt: Q6VY07
